An enzyme class
Reactions measured:
- H+ + NADPH + O2 + Leukotriene B4 <-> H2O + NADP+ + 20-OH-Leukotriene B4
- NADH + H+ + O2 + Leukotriene B4 <-> NAD+ + H2O + 19-OH-Leukotriene B4
- NADH + H+ + O2 + Leukotriene B4 <-> NAD+ + H2O + 20-OH-Leukotriene B4
- H+ + NADPH + O2 + Leukotriene B4 <-> H2O + NADP+ + 19-OH-Leukotriene B4
- H+ + NADPH + O2 + 20-CHO-Leukotriene B4 <-> H2O + NADP+ + 20-COOH-Leukotriene B4

EC 1.14.14.94, leukotriene-B4 20-monooxygenase (SABIO-RK enzyme)
Other names: (6Z,8E,10E,14Z)-(5S,12R)-5,12-dihydroxyicosa-6,8,10,14-tetraenoate,NADPH:oxygen oxidoreductase (20-hydroxylating); leukotriene-B4 20-hydroxylase; leucotriene-B4 omega-hydroxylase; LTB4 20-hydroxylase; LTB4 omega-hydroxylase
Class: Oxidoreductases > Acting on paired donors with incorporation of molecular oxygen > With reduced flavin or flavoprotein as one donor, and incorporation of one atom of oxygen